Pathway figure: ASCORBATE PEROXIDASE6 delays the onset of age-dependent leaf senescence
Paper: ASCORBATE PEROXIDASE6 delays the onset of age-dependent leaf senescence. Changming Chen, et al. Plant Physiol. 2021 Feb;185(2):441-456. PMC8133542, F9

Caption: Proposed model for the induction of APX6 transcript accumulation responding to senescence promoting stimuli via the ABA-dependent pathway. ABA induces the transcriptional activation of the APX6 promoter, directly or indirectly, by yet unknown transcription factors (TFs). Previous studies (i) provided evidence indirectly linking ABA INSENSITIVE5 (ABI5) as a plausible upstream regulator of APX6 expression—thus, the question mark. APX6 is also negatively regulated transcriptionally by miR398 via the activity of its master regulator SQUAMOSA PROMOTER BINDING PROTEIN-LIKE7 (SPL7). We suggest that while miR398 suppresses its canonical targets COPPER/ZINC SUPEROXIDE DISMUTASE1 (CSD1), CSD2, and others, it is also moonlighting on APX6, and perhaps other targets not directly linked to copper distribution control. Under copper sufficient conditions, the expression of SPL7 decreases with the age of the plant and leaves promoting the accumulation of APX6 transcripts. ABA suppresses the expression of SPL7, further enhancing the age- and stress-dependent expression of APX6 (ii). In contrast, Cu deficiency, inhibiting ABA biosynthesis and signaling (iii), decreasing APX6 expression in a two-prong manner, suppressing the ABA signaling pathway while increasing the SPL7-mediated Cu-redistribution response.
